MNXR162613: Beta-glucuronidase of rosuvastatin-glucuronide in hepatocytes

Reaction: 2 D-glucuronate + 2 H(+) + Rosuvastatin = Rosuvastatin-glucuronide + 2 H2O
Mass and charge balanced.
Compounds:
- D-glucuronate (MNXM1105765; chebi:58720), C6H9O7, charge -1, SMILES O=C([O-])[C@H]1OC(O)[C@H](O)[C@@H](O)[C@@H]1O
- H(+) (MNXM1; mnx:PROTON), H, charge 1, SMILES [H+]
- Rosuvastatin (MNXM744873; biggM:rsv), C44H54CaF2N6O12S2, charge 0, SMILES CC(C)C1=C(/C=C/C(O)CC(O)CC(=O)[O-])C(C2=CC=C(F)C=C2)=NC(N(C)S(C)(=O)=O)=N1.CC(C)C1=C(/C=C/C(O)CC(O)CC(=O)[O-])C(C2=CC=C(F)C=C2)=NC(N(C)S(C)(=O)=O)=N1.[Ca+2]
- Rosuvastatin-glucuronide (MNXM744874; biggM:rsvgluc), C56H70CaF2N6O24S2, charge 0, SMILES CC(C)C1=C(/C=C/C(O)CC(O)CC(=O)OC2OC(C(=O)O[Ca]OC(=O)C3OC(OC(=O)CC(O)CC(O)/C=C/C4=C(C(C)C)N=C(N(C)S(C)(=O)=O)N=C4C4=CC=C(F)C=C4)C(O)C(O)C3O)C(O)C(O)C2O)C(C2=CC=C(F)C=C2)=NC(N(C)S(C)(=O)=O)=N1
- H2O (WATER; mnx:WATER), H2O, charge 0, SMILES [H]O[H]

The same reaction in each source database:
- BiGG RSVhc (Beta-glucuronidase of rosuvastatin-glucuronide in hepatocytes): 2 H+ + 2 D-Glucuronate + Rosuvastatin = 2 H2O H2O + Rosuvastatin-glucuronide
